TRIM38: pathway-derived functional interactions
Reactome functional interaction network. Organism: Homo sapiens.

TRIM38 is acted on by [expression control] SPI1.